MNXR182551: hydroxymethyldihydropterin transport (Mitochondrial membrane)

Reaction: 6-hydroxymethyl-7,8-dihydropterin [side 1] = 6-hydroxymethyl-7,8-dihydropterin [side 2]
Mass and charge balanced. Transport between compartments.
Compounds:
- 6-hydroxymethyl-7,8-dihydropterin (MNXM728662; chebi:44841), C7H9N5O2, charge 0, SMILES NC1=NC2=C(N=C(CO)CN2)C(=O)N1

The same reaction in each source database:
- ModelSEED rxn38795 (hydroxymethyldihydropterin transport (Mitochondrial membrane); TRANS-RXNBWI-27.cm; hydroxymethyldihydropterin transport): 6-hydroxymethyl dihydropterin [outside] = 6-hydroxymethyl dihydropterin [inside]
